ModelSEED biochemistry: compounds

Khellin (cpd05906): formula C14H12O5, charge 0, mass 260.0; SMILES COc1c2occc2c(OC)c2c(=O)cc(C)oc12; InChIKey HSMPDPBYAYSOBC-UHFFFAOYSA-N; KEGG C09010
Khelloside (cpd05907): formula C19H20O10, charge 0, mass 408.0; SMILES COc1c2ccoc2cc2oc(CO[C@@H]3O[C@H](CO)[C@@H](O)[C@H](O)[C@H]3O)cc(=O)c12; InChIKey SJRACCTZSAUMGO-WIMVFMHDSA-N; synonyms Khellol glucoside; KEGG C09011
Lathodoratin (cpd05908): formula C11H9O4, charge -1, mass 206.0; SMILES CCc1coc2cc([O-])cc(O)c2c1=O; InChIKey SCZKCXUGDWJJGV-UHFFFAOYSA-M; KEGG C09012
Mallotochromene (cpd05909): formula C24H25O8, charge -1, mass 440.0; SMILES COc1c(C)c(O)c(C(C)=O)c(O)c1Cc1c([O-])c(C(C)=O)c2c(c1O)C=CC(C)(C)O2; InChIKey DIXWVWLWNGDQEC-UHFFFAOYSA-M; KEGG C09013
5-O-Methylalloptaeroxylin (cpd05910): formula C16H16O4, charge 0, mass 272.0; SMILES COc1cc2c(c3oc(C)cc(=O)c13)C=CC(C)(C)O2; InChIKey KADZFFQFRJPWDH-UHFFFAOYSA-N; synonyms Perforatin A; KEGG C09014
Methylripariochromene A (cpd05911): formula C15H18O4, charge 0, mass 250.0; SMILES COc1c(C(C)=O)cc2c(c1OC)OC(C)(C)C=C2; InChIKey AVQQLPJWGXTKFZ-UHFFFAOYSA-N; KEGG C09015
5-O-Methylvisamminol (cpd05912): formula C16H18O5, charge 0, mass 290.0; SMILES COc1c2c(cc3oc(C)cc(=O)c13)O[C@H](C(C)(C)O)C2; InChIKey DGFLRNOCLJGHLY-ZDUSSCGKSA-N; KEGG C09016
Precocene I (cpd05913): formula C12H14O2, charge 0, mass 190.0; SMILES COc1ccc2c(c1)OC(C)(C)C=C2; InChIKey CPTJXGLQLVPIGP-UHFFFAOYSA-N; synonyms Precocene 1; KEGG C09017
Precocene 2 (cpd05914): formula C13H16O3, charge 0, mass 220.0; SMILES COc1cc2c(cc1OC)OC(C)(C)C=C2; InChIKey PTIDGSWTMLSGAH-UHFFFAOYSA-N; synonyms Precocene II; KEGG C09018
1-Acetylaspidoalbidine (cpd05915): formula C21H26N2O2, charge 0, mass 338.0; SMILES CC(=O)N1c2ccccc2[C@@]23CCN4CCC[C@@]5(CCO[C@@]452)CC[C@@H]13; InChIKey APHMCINPFLAAQH-NCYKPQTJSA-N; KEGG C09019
Adifoline (cpd05916): formula C22H20N2O7, charge 0, mass 423.0; SMILES COC(=O)C1=CO[C@H](O)[C@H]2[C@@H]1Cc1[nH+]c(C(=O)[O-])cc3c4cc(O)ccc4n(c13)[C@@H]2C; InChIKey DJWXVEDJWPDUBQ-DEALGVFLSA-N; KEGG C09020
Affinine (cpd05917): formula C20H25N2O2, charge 1, mass 324.0; SMILES C/C=C1/C[NH+](C)[C@@H]2Cc3c([nH]c4ccccc34)C(=O)C[C@H]1C2CO; InChIKey PXFBZOLANLWPMH-SMLHJDAJSA-O; synonyms 17-Hydroxyvobasan-3-one; KEGG C09021
Affinisine (cpd05918): formula C20H24N2O, charge 0, mass 308.0; SMILES C/C=C1/CN2[C@H]3C[C@@H]1C(CO)[C@@H]2Cc1c3n(C)c2ccccc12; InChIKey UVWQYWHKTZABSO-FZGOZLGSSA-N; KEGG C09022
Rhazin (cpd05922): formula C21H24N2O3, charge 0, mass 352.0; SMILES C/C=C1/CN2[C@H]3Cc4c([nH]c5ccccc45)[C@@H]2C[C@@H]1C3(CO)C(=O)OC; InChIKey RCEFXZXHYFOPIE-WBOATDDDSA-N; synonyms Akuammidine; KEGG C09026
Akuammine (cpd05923): formula C22H26N2O4, charge 0, mass 382.0; SMILES C/C=C1/CN2CC[C@@]34c5cc(O)ccc5N(C)[C@]35OCC4(C(=O)OC)[C@@H]1C[C@H]25; InChIKey YILKZADAWNUTTB-HWIVZZNESA-N; KEGG C09027
Ptaerochromenol (cpd05925): formula C15H13O5, charge -1, mass 274.0; SMILES CC1(C)C=Cc2c(cc([O-])c3c(=O)cc(CO)oc23)O1; InChIKey QLDUXSCWWAQMTC-UHFFFAOYSA-M; KEGG C09029
Ptaeroglycol (cpd05926): formula C15H13O6, charge -1, mass 290.0; SMILES Cc1cc(=O)c2c([O-])c3c(cc2o1)OCC(O)(CO)C=C3; InChIKey IVVDHMXDSFGHMC-UHFFFAOYSA-M; KEGG C09030
Pulverochromenol (cpd05927): formula C20H22O4, charge 0, mass 326.0; SMILES CC(C)=CCc1c2c(cc3c(=O)cc(CO)oc13)C=CC(C)(C)O2; InChIKey GTKAFJOQXBXVJD-UHFFFAOYSA-N; KEGG C09031
Angustine (cpd05928): formula C20H15N3O, charge 0, mass 313.0; SMILES C=Cc1cncc2c(=O)n3c(cc12)-c1[nH]c2ccccc2c1CC3; InChIKey FACXQEOSOVJIPD-UHFFFAOYSA-N; KEGG C09032
Antirhine (cpd05929): formula C19H25N2O, charge 1, mass 296.0; SMILES C=C[C@@H](CO)[C@H]1CC[NH+]2CCc3c([nH]c4ccccc34)[C@@H]2C1; InChIKey RYMNVEAAYOFGCI-DEYYWGMASA-O; KEGG C09033
Apodine (cpd05930): formula C21H23N2O4, charge 1, mass 366.0; SMILES COC(=O)C1=C2Nc3ccccc3[C@@]23CC[NH+]2CC[C@@H]4OC(=O)C[C@@]4(C1)[C@H]23; InChIKey SXLKMYFJLWDXFU-ZEWNOJEFSA-O; KEGG C09034
Apovincamine (cpd05931): formula C21H25N2O2, charge 1, mass 336.0; SMILES CC[C@@]12C=C(C(=O)OC)n3c4c(c5ccccc53)CC[NH+](CCC1)[C@H]42; InChIKey OZDNDGXASTWERN-CTNGQTDRSA-O; KEGG C09035
(-)-Apparicine (cpd05932): formula C18H21N2, charge 1, mass 265.0; SMILES C=C1c2[nH]c3ccccc3c2C[NH+]2CC[C@H]1/C(=C\C)C2; InChIKey LCVACABZTLIWCE-CRAFIKPXSA-O; KEGG C09036
Aricine (cpd05933): formula C22H27N2O4, charge 1, mass 382.0; SMILES COC(=O)C1=CO[C@@H](C)[C@@H]2C[NH+]3CCc4c([nH]c5ccc(OC)cc45)[C@@H]3C[C@H]12; InChIKey DTDADHMBRZKXSC-GKASHWOUSA-O; KEGG C09037
Aspidoalbine (cpd05934): formula C24H32N2O5, charge 0, mass 428.0; SMILES CCC(=O)N1c2c(cc(OC)c(OC)c2O)[C@@]23CCN4CCC[C@]5(CCO[C@@]452)CC[C@@H]13; InChIKey BJYVZJQGRUSSBS-BMZZKGLRSA-N; KEGG C09038
Aspidodasycarpine (cpd05935): formula C21H27N2O4, charge 1, mass 370.0; SMILES C/C=C1\C[NH2+][C@H]2C[C@@H]1C(CO)(C(=O)OC)[C@@]13CCO[C@@]21Nc1ccccc13; InChIKey OQJSSGHGITUGKL-ZJADWROOSA-O; KEGG C09039
Aspidofractine (cpd05936): formula C22H27N2O3, charge 1, mass 366.0; SMILES COC(=O)[C@@H]1C[C@@]23CCC[NH+]4CC[C@@]5(c6ccccc6N(C=O)[C@]15CC2)[C@@H]43; InChIKey XGYZDZNXCXHGBV-WVCANSMHSA-O; KEGG C09040
Aspidospermatine (cpd05937): formula C21H27N2O2, charge 1, mass 338.0; SMILES C/C=C1\[C@@H]2CC[NH+]3CC[C@]4(c5cccc(OC)c5N(C(C)=O)[C@@H]4C2)[C@@H]13; InChIKey CCNTUVFHVFQEJI-ULBRXFQASA-O; KEGG C09041
Aspidospermine (cpd05938): formula C22H31N2O2, charge 1, mass 354.0; SMILES CC[C@@]12CCC[NH+]3CC[C@]4(c5cccc(OC)c5N(C(C)=O)[C@@H]4CC1)[C@H]32; InChIKey ARQOGCYMPUOVHK-ZHHKINOHSA-O; KEGG C09042
Auricularine (cpd05939): formula C33H44N4, charge 2, mass 495.0; SMILES CC1=C[C@H]2[C@@H]([C@@H](c3[nH]c4ccccc4c3CC[NH+](C)C)[C@]34CC[NH+](C)[C@]23Nc2ccccc24)C(C)(C)C1; InChIKey RTHNIWHULJBNTJ-BXFVMDGOSA-P; KEGG C09043
Quinquangulin (cpd05940): formula C16H14O5, charge 0, mass 286.0; SMILES COc1cc(=O)c2c(O)c3c(O)cc(C)oc3cc2c1C; InChIKey JRUMIYVQTBPEQV-UHFFFAOYSA-N; KEGG C09044
Baloxine (cpd05941): formula C21H25N2O4, charge 1, mass 368.0; SMILES COC(=O)C1=C2Nc3ccccc3[C@@]23CC[NH+]2CC(=O)C[C@@]([C@H](C)O)(C1)[C@H]23; InChIKey CQSFDKICYDHRGT-XSGSXHBCSA-O; KEGG C09045
Bleekerine (cpd05942): formula C23H24N2O5, charge 0, mass 409.0; SMILES COC(=O)C1=CO[C@@H](C)[C@@H]2Cn3ccc4c5cc(OC)c(OC)cc5nc-4c3C[C@H]12; InChIKey TWZUULCDVYYPNU-NOLJZWGESA-N; KEGG C09046
Spathelia bischromene (cpd05944): formula C20H20O4, charge 0, mass 324.0; SMILES Cc1cc(=O)c2c3c(c4c(c2o1)C=CC(C)(C)O4)C=CC(C)(C)O3; InChIKey CUFLINMPEWUGEH-UHFFFAOYSA-N; synonyms 2,2,6,6,10-Pentamethyl-2H,6H,12H-benzo[1,2-b:3,4-b':5,6-b'']tripyran-12-one; KEGG C09048
Visnagin (cpd05945): formula C13H10O4, charge 0, mass 230.0; SMILES COc1c2ccoc2cc2oc(C)cc(=O)c12; InChIKey NZVQLVGOZRELTG-UHFFFAOYSA-N; KEGG C09049
Bonafousine (cpd05946): formula C35H42N4O3, charge 2, mass 566.0; SMILES CC[C@H]1C[C@@H]2C[NH+]3CCc4c([nH]c5c([C@H]6CC[C@H]7[NH2+]CCc8c7n6c6ccccc86)c(O)ccc45)[C@](C(=O)OC)(C2)[C@H]13; InChIKey HLAQOSKRDJCTPZ-BCVSJKHFSA-P; KEGG C09050
Borrecapine (cpd05947): formula C20H25N2O, charge 1, mass 308.0; SMILES C=C[C@@]1(C)C[C@@H](C=C(C)C)[NH2+][C@H]1C(=O)c1c[nH]c2ccccc12; InChIKey ZSWYXBSEVUNDFU-UAOJZALGSA-O; KEGG C09051
Borreline (cpd05948): formula C17H18N2O, charge 0, mass 266.0; SMILES C=C[C@@]1(C)CC(C)=N[C@@H]1C(=O)c1c[nH]c2ccccc12; InChIKey WQTYIKZACFUZJB-SJORKVTESA-N; KEGG C09052
Alloimperatorin (cpd05949): formula C16H14O4, charge 0, mass 270.0; SMILES CC(C)=CCc1c2ccoc2c(O)c2oc(=O)ccc12; InChIKey KDXVVZMYSLWJMA-UHFFFAOYSA-N; KEGG C09053
Borrerine (cpd05950): formula C16H20N2, charge 0, mass 240.0; SMILES CC(C)=CC1c2[nH]c3ccccc3c2CCN1C; InChIKey RCNFEGDNDAQFRX-UHFFFAOYSA-N; KEGG C09054
6-Acetylpicropolin (cpd05951): formula C24H28O9, charge 0, mass 460.0; SMILES CC(=O)OC[C@@]12[C@H](CCC[C@]13CO3)[C@@]1(C[C@@H](c3ccoc3)OC1=O)[C@H](C)C(=O)[C@@H]2OC(C)=O; InChIKey OATKJIMDMRXKBR-ATQQKGJMSA-N; KEGG C09055
Ammoresinol (cpd05952): formula C24H29O4, charge -1, mass 381.0; SMILES CC(C)=CCC/C(C)=C/CC/C(C)=C/Cc1c([O-])c2ccc(O)cc2oc1=O; InChIKey BRIROITVQMZRGP-XURGJTJWSA-M; KEGG C09056
Acutilol A (cpd05953): formula C20H32O2, charge 0, mass 304.0; SMILES CC1=CCC2=C(C)CC[C@@H]([C@H](C)CCC3OC3(C)C)[C@@H](O)[C@H]12; InChIKey YBQDGKYVLDZIDN-SGKAGNBOSA-N; KEGG C09057
Ajugarin I (cpd05954): formula C24H34O7, charge 0, mass 434.0; SMILES CC(=O)OC[C@@]12[C@@H](OC(C)=O)C[C@@H](C)[C@](C)(CCC3=CC(=O)OC3)[C@H]1CCC[C@]21CO1; InChIKey RNYBNBANBCQZON-PGQNDPHJSA-N; KEGG C09058
Alectrol (cpd05955): formula C21H24O7, charge 0, mass 346.0; SMILES CC(=O)O[C@H]1C2=C([C@@H]3OC(=O)/C(=C/O[C@H]4C=C(C)C(=O)O4)[C@H]13)C(C)(C)CCC2; InChIKey DLRIUVHQJRZTMZ-PLPBJLQDSA-N; synonyms Orobanchyl acetate; KEGG C09059
Allogibberic acid (cpd05957): formula C18H19O3, charge -1, mass 283.0; SMILES C=C1C[C@]23C[C@@]1(O)CC[C@@H]2c1cccc(C)c1[C@@H]3C(=O)[O-]; InChIKey IFYWTLQMNWNCFH-WCZJQEMASA-M; KEGG C09061
Antheridiogen-An (cpd05958): formula C19H21O6, charge -1, mass 360.0; SMILES C=C1[C@H]2C=C3[C@@H](C(=O)[O-])[C@@H]4[C@@]5(C)C(=O)O[C@]4(CC[C@@H]5O)[C@@]3(CC2)[C@H]1O; InChIKey JTZFSLGTRUNHFY-QZVHHHNJSA-M; synonyms Antheridic acid; KEGG C09062
Asebotoxin II (cpd05959): formula C23H36O6, charge 0, mass 408.0; SMILES C=C1[C@@H]2CC[C@@H]3[C@@H](OC(=O)CC)[C@@]2(C[C@@H](O)[C@@]2(O)[C@H]1C[C@H](O)C2(C)C)C[C@@]3(C)O; InChIKey VVXZWGWGAMWPOU-GTPZWBMOSA-N; KEGG C09063
Atractyloside (cpd05960): formula C30H43K2O16S2, charge -1, mass 723.0; SMILES C=C1[C@@H]2CC[C@H]3[C@]4(C)C[C@H](O[C@@H]5O[C@H](CO)[C@@H](OS(=O)(=O)[O-])[C@H](OS(=O)(=O)[O-])[C@H]5OC(=O)CC(C)C)C[C@@H](C(=O)[O-])[C@H]4CC[C@]3(C2)[C@H]1O.[K+].[K+]; InChIKey IUCNQFHEWLYECJ-FNAJZLPOSA-K; KEGG C09064
Baliospermin (cpd05961): formula C32H50O8, charge 0, mass 562.0; SMILES CCCCCCCCCCCC(=O)O[C@@]12C[C@@H](C)[C@@]3(O)[C@H]([C@@H]1C2(C)C)[C@@H]1O[C@]1(CO)[C@@H](O)[C@]1(O)C(=O)C(C)=C[C@H]13; InChIKey JGUYJMIAKPTIAH-MTAILJIJSA-N; KEGG C09065
Cafestol (cpd05962): formula C20H28O3, charge 0, mass 316.0; SMILES C[C@@]12CCc3occc3[C@H]1CC[C@@]13C[C@@H](CC[C@H]12)[C@@](O)(CO)C3; InChIKey DNJVYWXIDISQRD-HWUKTEKMSA-N; synonyms CCRIS 1518; cafesterol; KEGG C09066; MetaCyc CPD-16466
Callicarpone (cpd05963): formula C20H28O4, charge 0, mass 332.0; SMILES CC1(C)CCC[C@]2(C)C3=C(C[C@]4(C(C)(C)O)O[C@@H]4C3=O)C(=O)C[C@@H]12; InChIKey USEISAATSWUIGG-MVHCQYFOSA-N; KEGG C09067
Candletoxin A (cpd05964): formula C35H44O9, charge 0, mass 608.0; SMILES CCC(C)C(=O)OC[C@]1(C)[C@H]2[C@@H]3C=C(COC(C)=O)C[C@]4(O)C(=O)C(C)=C[C@H]4[C@@]3(O)[C@H](C)C[C@]21OC(=O)Cc1ccccc1; InChIKey RWBRLONUEAWHRE-HBLGUWCISA-N; KEGG C09068
Carnosol (cpd05965): formula C20H26O4, charge 0, mass 330.0; SMILES CC(C)c1cc2c(c(O)c1O)[C@@]13CCCC(C)(C)[C@@H]1C[C@@H]2OC3=O; InChIKey XUSYGBPHQBWGAD-PJSUUKDQSA-N; KEGG C09069
Caryoptin (cpd05966): formula C26H36O9, charge 0, mass 492.0; SMILES CC(=O)OC[C@@]12[C@@H](OC(C)=O)C[C@@H](C)[C@](C)([C@@H]3C[C@H]4C=CO[C@H]4O3)[C@H]1CC[C@@H](OC(C)=O)[C@]21CO1; InChIKey QVORLEZTALRJNW-SHZKAIFQSA-N; KEGG C09070
Cascarillin (cpd05967): formula C22H32O7, charge 0, mass 408.0; SMILES CC(=O)O[C@@H]1C[C@]2(C)[C@H](CC[C@@H](O)[C@]2(C)O)[C@@](C=O)(C[C@@H](O)c2ccoc2)[C@@H]1C; InChIKey ZOWKQQIGQBVKSV-BZLLESMPSA-N; KEGG C09071
2,7,11-Cembratrien-4,6-diol (cpd05968): formula C20H34O2, charge 0, mass 306.0; SMILES C/C1=C\[C@H](O)C[C@](C)(O)/C=C/[C@H](C(C)C)CC/C(C)=C/CC1; InChIKey RIVKDDXPCFBMOV-PTDQARIVSA-N; synonyms 2,7,11-cembratriene-4,6-diol, alpha-isomer; alpha-cembratriene-4,6-diol; KEGG C09072; MetaCyc CPD-18857; reaction: O2 + H+ + NADH-P-OR-NOP + alpha-cembratriene-ol <=> H2O + 2,7,11-Cembratrien-4,6-diol + NAD-P-OR-NOP (rxn59910)
Chasmanthin (cpd05969): formula C20H22O7, charge 0, mass 374.0; SMILES C[C@@]12C[C@H](c3ccoc3)OC(=O)[C@@H]1CC[C@]1(C)[C@H]2[C@@H]2OC(=O)[C@@]1(O)[C@H]1O[C@@H]21; InChIKey TXOMRNMZLZXJQP-OQDMGONLSA-N; KEGG C09073
Clerodendrin A (cpd05970): formula C31H42O12, charge 0, mass 606.0; SMILES CCC(C)(OC(C)=O)C(=O)O[C@H]1[C@H](O)C[C@@H]2[C@@](C)([C@@H]3C[C@H]4C=CO[C@H]4O3)C(C)=C[C@H](OC(C)=O)[C@@]2(COC(C)=O)[C@@]12CO2; InChIKey NXKWGKNTUFLKGN-NLDKIVAHSA-N; KEGG C09074